MNXR202176: reaction in the MetaNetX namespace

Reaction: S-adenosyl-L-homocysteine (MNXM1102167) + H(+) (MNXM1) + N-methyl-(R)-salsolinol (MNXM31664) = S-adenosyl-L-methionine (MNXM1363767) + (R)-salsolinol (MNXM1368687)
Mass and charge balanced.

The same reaction in each source database:
- Rhea 74863: (R)-salsolinol + S-adenosyl-L-methionine = N-methyl-(R)-salsolinol + S-adenosyl-L-homocysteine + H(+)
